hsa-miR-3609
Mus musculus, miRTarBase

Content: experimentally tested microRNA to target interactions; genes are those of the organism named

Weak evidence from HITS-CLIP聽, PMID 24038734 (1):
- Rab1a (RAB1A, member RAS oncogene family)
